ModelSEED model template for mycobacteria. Each reaction is followed by the functional roles that bring it into a model.

ATP + L-Tyrosine + tRNA(Tyr) <=> PPi + AMP + H+ + L-Tyrosyl-tRNA(Tyr) (rxn06280; conditional)
ATP + L-Alanine + tRNA(Ala) <=> PPi + AMP + H+ + L-Alanyl-tRNA (rxn06300; conditional)
  requires: alanine---tRNA ligase (EC 6.1.1.7)
ATP + L-Arginine + tRNA(Arg) <=> PPi + AMP + H+ + L-Arginyl-tRNA (rxn06432; conditional)
ATP + L-Asparagine + tRNA(Asn) <=> PPi + AMP + H+ + Asn-tRNA(Asn) (rxn06434; conditional)
ATP + L-Cysteine + tRNA(Cys) <=> PPi + AMP + H+ + L-Cysteinyl-tRNA(Cys) (rxn06435; conditional)
ATP + L-Glutamine + tRNA(Gln) <=> PPi + AMP + H+ + Gln-tRNA(Gln) (rxn06437; conditional)
ATP + Glycine + tRNA(Gly) <=> PPi + AMP + H+ + Glycyl-tRNA(Gly) (rxn06438; conditional)
ATP + L-Histidine + tRNA(His) <=> PPi + AMP + H+ + L-Histidyl-tRNA(His) (rxn06439; conditional)
ATP + L-Isoleucine + tRNA(Ile) <=> PPi + AMP + H+ + L-Isoleucyl-tRNA(Ile) (rxn06440; conditional)
ATP + L-Leucine + tRNA(Leu) <=> PPi + AMP + H+ + L-Leucyl-tRNA (rxn06441; conditional)
  requires: leucine---tRNA ligase (EC 6.1.1.4)
ATP + L-Methionine + tRNA(Met) <=> PPi + AMP + H+ + L-Methionyl-tRNA (rxn06443; conditional)
ATP + L-Phenylalanine + tRNA(Phe) <=> PPi + AMP + H+ + L-Phenylalanyl-tRNA(Phe) (rxn06444; conditional)
ATP + L-Proline + tRNA(Pro) <=> PPi + AMP + 2 H+ + L-Prolyl-tRNA(Pro) (rxn06445; conditional)
ATP + L-Serine + tRNA(Ser) <=> PPi + AMP + 2 H+ + L-Seryl-tRNA(Ser) (rxn06446; conditional)
ATP + L-Threonine + tRNA(Thr) <=> PPi + AMP + 2 H+ + L-Threonyl-tRNA(Thr) (rxn06447; conditional)
ATP + L-Tryptophan + tRNA(Trp) <=> PPi + AMP + H+ + L-Tryptophanyl-tRNA(Trp) (rxn06448; conditional)
ATP + L-Valine + tRNA(Val) <=> PPi + AMP + H+ + L-Valyl-tRNA(Val) (rxn06449; conditional)
ATP + L-Aspartate + tRNA(Asp) <=> PPi + AMP + H+ + L-Aspartyl-tRNA(Asp) (rxn06936; conditional)

Name of this pathway: Aminoacyl-tRNA biosynthesis